Relations of Homo sapiens SNORA4 in Comparative Toxicogenomics Database, through Pathway Commons

SNORA4 is affected by 17beta-estradiol [PMID 23019147]; bisphenol A [PMID 23019147, 30903817]; valproic acid [PMID 29154799]; versicolorin A [PMID 32106047].